Exostosin-2 (gene EXT2, UniProt Q93063, HMDBP01702, locus 11p12-p11); also called Glucuronosyl-N-acetylglucosaminyl-proteoglycan/N-acetylglucosaminyl-proteoglycan 4-alpha-N-acetylglucosaminyltransferase, Multiple exostoses protein 2, Putative tumor suppressor protein EXT2

Organism: Homo sapiens
Type: enzyme
EC: 2.4.1.224
Location: Golgi apparatus membrane; Endoplasmic reticulum membrane; Single-pass type II membrane protein; Single-pass type II membrane protein
General function: Involved in transferase activity, transferring hexosyl groups
Specific function: Glycosyltransferase required for the biosynthesis of heparan-sulfate. The EXT1/EXT2 complex possesses substantially higher glycosyltransferase activity than EXT1 or EXT2 alone. Appears to be a tumor suppressor.
Domains: Exostosin (PF03016), Glyco_transf_64 (PF09258)

Reactions
Uridine diphosphate-N-acetylglucosamine + beta-D-glucuronosyl-(1->4)-N-acetyl-alpha-D-glucosaminyl-proteoglycan = Uridine 5'-diphosphate + N-acetyl-alpha-D-glucosaminyl-(1->4)-beta-D-glucuronosyl-(1->4)-N-acetyl-alpha-D-glucosaminyl-proteoglycan (experimental data)
Uridine diphosphate glucuronic acid + N-acetyl-alpha-D-glucosaminyl-(1->4)-beta-D-glucuronosyl-proteoglycan = Uridine 5'-diphosphate + beta-D-glucuronosyl-(1->4)-N-acetyl-alpha-D-glucosaminyl-(1->4)-beta-D-glucuronosyl-proteoglycan (experimental data)
UDP-D-glucuronate+ = UDP+ (experimental data; R05935)
reaction R10138 (experimental data)
reaction R10139 (experimental data)

Pathways
Glycosaminoglycan biosynthesis - heparan sulfate / heparin (map00534); protein glycosylation

Associated metabolites
Uridine diphosphate-N-acetylglucosamine; Uridine 5'-diphosphate; Uridine diphosphate glucuronic acid

Gene Ontology
Biological process: mesoderm formation; heparan sulfate proteoglycan biosynthetic process, polysaccharide chain biosynthetic process; glycosaminoglycan biosynthetic process; signal transduction; ossification; protein glycosylation; cell differentiation
Cellular component: Golgi membrane; intrinsic to endoplasmic reticulum membrane; endoplasmic reticulum membrane; integral to membrane
Component: cell part; membrane; membrane part; intrinsic to membrane; intrinsic to endoplasmic reticulum membrane; intrinsic to organelle membrane
Function: transferase activity; transferase activity, transferring glycosyl groups; transferase activity, transferring hexosyl groups; catalytic activity
Molecular function: glucuronosyl-N-acetylglucosaminyl-proteoglycan 4-alpha-N-acetylglucosaminyltransferase activity; heparan sulfate N-acetylglucosaminyltransferase activity; N-acetylglucosaminyl-proteoglycan 4-beta-glucuronosyltransferase activity

References
PMID 14702039, PMID 15489334, PMID 10545594, PMID 10679296, PMID 10679937, PMID 9326317, PMID 10480354, PMID 11169766, PMID 8782816, PMID 8894688, PMID 9110175, PMID 10429361, PMID 10738008, PMID 11170095, PMID 11668521, PMID 11432960